MNXR96736: Citrulline mitochondrial transport via proton antiport

Reaction: PMF (MNXM01) [side 1] + L-citrulline (MNXM732471) [side 2] = PMF (MNXM01) [side 2] + L-citrulline (MNXM732471) [side 1]
Mass and charge balanced. Transport between compartments.

The same reaction in each source database:
- BiGG CITRt2m (Citrulline mitochondrial transport via proton antiport): L-Citrulline [cytosol] + H+ [mitochondrion] = H+ [cytosol] + L-Citrulline [mitochondrion]
